Regulon: GntR regulon
Organism: Azotobacter vinelandii AvOP
Source: RegPrecise 3
Regulator type: Transcription factor
Regulation mode: repressor
Size: 4 genes in 4 operons
Method: comparative genomics reconstruction; positions are relative to the first gene's start codon
Biological process: Gluconate utilization
Effector: Gluconate
Regulator family: LacI
Regulator locus tag: Avin_27300
Regulog: GntR - Pseudomonadaceae

Regulated operons:
Operon gntT
  Site: GAAAGATAGCGCTGTCTCGC at -57 (score 5.9)
  gntT (Avin_22470): High-affinity H+/gluconate symporter
Operon gntR
  Site: CGAGGACAGCGCTATCCTGT at -167 (score 5.5)
  gntR (Avin_27300): Gluconate utilization transcriptional regulator GntR, LacI family
Operon gntK
  Site: ACAGGATAGCGCTGTCCTCG at -177 (score 5.5)
  gntK (Avin_27310): Thermoresistant gluconokinase (EC 2.7.1.12)
Operon gntK
  Sites: ATAAGATAGCGCTGTCTTTA at -176 (score 5.9); AAAAGATAGCGCTATCTACC at -30 (score 5.5)
  gntK (Avin_22480): Thermoresistant gluconokinase (EC 2.7.1.12)
